SO1758 regulon
Shewanella putrefaciens CN-32, RegPrecise 3

Regulator family: [Other]
Regulator locus tag: Sputcn32_1457
Regulog: SO1758 - Shewanellaceae
Regulator type: Transcription factor
Regulation mode: repressor
Size: 1 genes in 1 operons
Method: comparative genomics reconstruction; positions are relative to the first gene's start codon

Regulated operons:
Operon SO1756
  Site: ACTGACATCATGCTGTCAGT at -122 (score 7)
  SO1756 (Sputcn32_1455): Glyoxalase family protein
